Kinetic measurements of one enzymatic reaction
Actinidia chinensis: Nucleotidyltransferases (EC 2.7.7). Source: The missing step of the L-galactose pathway of ascorbate biosynthesis in plants, an L-galactose guanyltransferase, increases leaf ascorbate content (PMID 17485667).
  forward direction; tissue young fruit; recombinant; pH 8; Km(D-Mannose 1-phosphate) 0.00011 ± 3e-05 M, Vmax 0.00017 ± 9e-06 mol s^-1 g^-1, concentration(D-Mannose 1-phosphate) 0 to 0.0045 M

Reaction: D-Mannose 1-phosphate + GDP-L-galactose <-> GDP-D-mannose + L-Galactose 1-phosphate (SABIO-RK)
MetaNetX Reaction: MNXR151378